MNXR112499: ATP:gentamicin-A 2''-adenylyltransferase

Reaction: diphosphate (MNXM11) + 2''-Adenylylgentamicin A (MNXM9733) = H(+) (MNXM1) + ATP (MNXM3) + Gentamicin A (MNXM727139)
Mass and charge balanced.
Compounds:
- diphosphate (MNXM11; chebi:33019), HO7P2, charge -3, SMILES [H]OP(=O)([O-])OP(=O)([O-])[O-]
- 2''-Adenylylgentamicin A (MNXM9733; chebi:81533), C28H48N9O16P, charge 0, SMILES CN[C@@H]1[C@@H](OP(=O)(O)OC[C@H]2O[C@@H](N3C=NC4=C3N=CN=C4N)[C@H](O)[C@@H]2O)[C@@H](O[C@@H]2[C@@H](O)[C@H](O[C@H]3O[C@H](CO)[C@@H](O)[C@H](O)[C@H]3N)[C@@H](N)C[C@H]2N)OC[C@H]1O
- H(+) (MNXM1; mnx:PROTON), H, charge 1, SMILES [H+]
- ATP (MNXM3; chebi:30616), C10H12N5O13P3, charge -4, SMILES NC1=NC=NC2=C1N=CN2[C@@H]1O[C@H](COP(=O)([O-])OP(=O)([O-])OP(=O)([O-])[O-])[C@@H](O)[C@H]1O
- Gentamicin A (MNXM727139; keggC:C01917), C18H36N4O10, charge 0, SMILES CN[C@@H]1[C@@H](O)[C@@H](O[C@@H]2[C@@H](O)[C@H](O[C@H]3O[C@H](CO)[C@@H](O)[C@H](O)[C@H]3N)[C@@H](N)C[C@H]2N)OC[C@H]1O
EC numbers: 2.7.7.46 (gentamicin 2''-nucleotidyltransferase)

The same reaction in each source database:
- KEGG R09047 (ATP:gentamicin-A 2''-adenylyltransferase): ATP + Gentamicin A <=> Diphosphate + 2''-Adenylylgentamicin A
- ModelSEED rxn15917 (ATP:gentamicin-A 2''-adenylyltransferase; R09047): ATP + Gentamicin A = PPi + H+ + 2''-Adenylylgentamicin A
